# Lambert-Eaton myasthenic syndrome
KEGG disease H01596
Category: Immune system disease; Nervous system disease

The Lambert-Eaton myasthenic syndrome (LEMS) is an autoimmune disease of neuromuscular transmission in which autoantibodies against the P/Q-type voltage-gated calcium channel (VGCC) at the presynaptic nerve terminal play a major role in decreasing quantal release of acetylcholine (ACh). Clinically, LEMS patients suffer from characteristic muscle weakness and autonomic symptoms. The underlying cause of LEMS in slightly more than half of all patients is small cell lung carcinoma (SCLC). The nerve terminal and carcinoma cells apparently share a common antigen (VGCC), suggesting an immunological cross-reactivity that may lead to the neurological abnormality. Cancer therapy is the priority for these patients. As for the remaining cases, no antibodies to P/Q-type VGCCs have been found in 10-15% of patients with LEMS. The fact that these seronegative patients positively respond to immunotherapy leads to the presumption that antibodies to other proteins might play a role in LEMS. Diagnosis of LEMS is ascertained on the basis of clinical symptoms and is further supported by electrophysiological and serological tests. The clinical triad in LEMS consists of weakness predominantly affecting proximal muscle groups, autonomic dysfunctions, and areflexia. Besides oncological treatment in case of SCLC-LEMS, treatment is based on symptomatic and semi-specific immunosuppressive therapy.

Drugs
Amifampridine
Amifampridine phosphate

Classification
Human diseases in ICD-11 classification > 08 Diseases of the nervous system > Diseases of neuromuscular junction or muscle > Myasthenia gravis or certain specified neuromuscular junction disorders > 8C62  Lambert-Eaton syndrome

Comment
Autoantigen:
CACNB2 [HSA:783] [KO:K04863]

Cross-references
ICD-11: 8C62
MeSH: D015624

References
Tarr TB et al. Synaptic Pathophysiology and Treatment of Lambert-Eaton Myasthenic Syndrome. Mol Neurobiol 52:456-63 (2015) doi:10.1007/s12035-014-8887-2
Hulsbrink R and Hashemolhosseini S. Lambert-Eaton myasthenic syndrome - diagnosis, pathogenesis and therapy. Clin Neurophysiol 125:2328-36 (2014) doi:10.1016/j.clinph.2014.06.031
Takamori M. Lambert-Eaton myasthenic syndrome: search for alternative autoimmune targets and possible compensatory mechanisms based on presynaptic calcium homeostasis. J Neuroimmunol 201-202:145-52 (2008) doi:10.1016/j.jneuroim.2008.04.040
